# LONP1
Organism: Homo sapiens
Identifier: P36776
Protein name: Lon protease homolog, mitochondrial

Regulation collected from pathway and interaction resources:
AKT1 (RAC-alpha serine/threonine-protein kinase) activates LONP1 [PhosphoSite, SIGNOR, iPTMnet; PMID 31406245]
MAP3K3 (Mitogen-activated protein kinase kinase kinase 3) acts on LONP1 [PhosphoPoint, SPIKE; PMID 17145710]
HIF1A (Hypoxia-inducible factor 1-alpha) regulates transcription of LONP1 [HTRIdb; PMID 19828020]
STAT5A (Signal transducer and activator of transcription 5A) induces transcription of LONP1 [ReMap, TFactS, DoRothEA confidence A; PMID 15528381]
Phosphorylation at Ser173 by AKT1 [PhosphoSite, SIGNOR; PMID 31406245]
Phosphorylation at Ser181 by AKT1 [PhosphoSite, SIGNOR; PMID 31406245]

Intercellular roles and location: intracellular